A KEGG ortholog group

Functional classification
  KEGG Orthology (KO) > Brite Hierarchies > Protein families: genetic information processing > Ubiquitin system
  Ubiquitin system > Ubiquitin ligases (E3) > Multi subunit type E3 > Cul5 complex > Target recognizing subunit

This ortholog is ankyrin repeat and SOCS box protein 2.
KEGG ortholog K10324
Symbol: ASB2

Genes in model organisms
  Homo sapiens (human): ASB2
  Mus musculus (house mouse): Asb2
  Rattus norvegicus (rat): Asb2
  Danio rerio (zebrafish): asb2a.1

References
  Heuze ML et al. ASB2 is an Elongin BC-interacting protein that can assemble with Cullin 5 and Rbx1 to reconstitute an E3 ubiquitin ligase complex. J Biol Chem 280:5468-74 (2005) doi:10.1074/jbc.M413040200
